# TIMM23
Organism: Homo sapiens

Complexes listed under this subunit:
TIM17A-TIM23 complex: TIMM23, TIMM17A [CORUM; PMID 8893850, 24315374]
TIM17B-TIM23 complex, mitochondrial: TIMM23, TIMM17B [CORUM; PMID 24315374]
TIMM8A-TIMM13-TIMM23 complex: TIMM23, TIMM8A, TIMM13 [CORUM; PMID 11489896]
TIM (TIM17A, TIM17B, TIM23, TIM44) complex, mitochondrial: TIMM23, TIMM44, TIMM17B, TIMM17A [CORUM; PMID 10339406]